Organisms with evidence: Arabidopsis thaliana col
Source: MetaCyc

Reactions in order:
1. H+ + nitrate + NADH => nitrite + H2O + NAD+ (EC 1.7.1.1)
   enzyme: nitrate reductase [Arabidopsis thaliana], encoded by NIA2 (At1g37130), NIA1 (At1g77760); cofactors: heme b, MoO2-molybdopterin cofactor, FAD
2. nitrite + 6 reduced ferredoxin [iron-sulfur] cluster + 8 H+ => ammonium + 2 H2O + 6 oxidized ferredoxin [iron-sulfur] cluster (EC 1.7.7.1)
   enzyme: ferredoxin--nitrite reductase [Synechococcus elongatus], encoded by nirA (Synpcc7942_1240); cofactors: siroheme; inhibited by cyanate, carbamoyl phosphate

Genes (3): NIA2, NIA1, nirA

The pathway described above is: nitrate reduction II (assimilatory)

Identifier: PWY-381
Synonyms: nitrate assimilation
Pathway class: Nitrate Reduction
Expected taxonomic range: Viridiplantae; Rhodophyta
References: PMID 14209328

Summary:
In plants and algae nitrate is an important source of nitrogen. Nitrate assimilation begins with the uptake of nitrate from the soil by the root. Root epidermal and cortical cells are the first to actively transport nitrate into their cytosols. Nitrate then crosses the endodermis of the root and is released into the xylem. After long distance transport up the xylem, nitrate is again actively transported into the cells of the leaf. Once in the cell, nitrate can be stored in the vacuole (due to toxicity) or reduced to nitrite by the enzyme nitrate reductase (NR).

Four classes of nitrate reductases are known - a eukaryotic class, and three prokaryotic classes. The eukaryotic nitrate reductases are found in plants, algae and fungi, and are involved in assimilation of nitrate. They are composed of two identical subunits, and contain a MoO2-molybdopterin cofactor and an FAD prosthetic group. In general, plant enzymes prefer NADH as the electron donor ( E.C. 1.7.1.1) and fungal enzymes prefer NADPH ( E.C. 1.7.1.3), although some enzymes were reported to accept either of these compounds ( E.C. 1.7.1.2) [PMID 14209328]. Example for eukaryotic enzymes include the assimilatory nitrate reductase (NADH) from Arabidopsis thaliana and the assimilatory nitrate reductase (NADPH) from Neurospora crassa.

Nitrite is transported into the chloroplast, where it is reduced to ammonia by nitrite reductase (NiR). The final step of the pathway is the incorporation of ammonia into glutamine by glutamine synthetase [Elliot94].
